Organism: Shewanella loihica PV-4
Source: RegPrecise 3
Regulator type: Transcription factor
Regulation mode: activator
Size: 3 genes in 1 operons
Method: comparative genomics reconstruction; positions are relative to the first gene's start codon

Regulated operons:
- phsA-phsB-phsC. Site: GCCTATGTGGTTTACCACAATACC at -131 (score 6.6). Genes: phsA (Shew_0608): Thiosulfate reductase precursor (EC 1.-.-.-); phsB (Shew_0607): Thiosulfate reductase electron transport protein phsB; phsC (Shew_0606): Thiosulfate reductase cytochrome B subunit.

Regulon: PhsR regulon
Biological process: Thiosulfate reduction
Effector: Thiosulfate
Regulator family: LuxR
Regulator locus tag: Shew_0609
Regulog: PhsR - Shewanellaceae
